Causal activity model. Organism: Mus musculus.

1. cholesterol monooxygenase (side-chain-cleaving) activity, enabled by Cyp11a1 [mutant phenotype: PMID 20834160]
   output: pregnenolone
   part of: C21-steroid hormone biosynthetic process [PMID 20834160]
   is causally upstream of, positive effect (+) step 2 (Hsd3b6 3-beta-hydroxy-Delta5-steroid dehydrogenase (NAD+) activity)

2. 3-beta-hydroxy-Delta5-steroid dehydrogenase (NAD+) activity, enabled by Hsd3b6 [genetic interaction: PMID 20023637]
   pregnenolone + NAD(1-) => hydron + NADH(2-) + pregn-5-ene-3,20-dione
   occurs in: endoplasmic reticulum membrane [PMID 20023637]
   part of: mineralocorticoid biosynthetic process (primary output aldosterone) [PMID 20023637]
   provides input for step 3 (Hsd3b6 steroid Delta-isomerase activity)

3. steroid Delta-isomerase activity, enabled by Hsd3b6 [genetic interaction: PMID 20023637]
   pregn-5-ene-3,20-dione => progesterone
   occurs in: endoplasmic reticulum membrane [PMID 20023637]
   part of: mineralocorticoid biosynthetic process (primary output aldosterone) [PMID 20023637]
   provides input for step 4 (Cyp21a1 progesterone 21-hydroxylase activity)

4. progesterone 21-hydroxylase activity, enabled by Cyp21a1 [direct assay, genetic interaction, mutant phenotype: PMID 10602386, PMID 15731361, PMID 3262053]
   hydron + dioxygen + progesterone + NADPH(4-) => water + NADP(3-) + 11-deoxycorticosterone
   occurs in: endoplasmic reticulum membrane [PMID 24580729]
   part of: mineralocorticoid biosynthetic process (primary output aldosterone) [PMID 10602386, PMID 3262053]
   is causally upstream of, positive effect (+) step 5 (Cyp11b2 steroid 11-beta-monooxygenase activity)

5. steroid 11-beta-monooxygenase activity, enabled by Cyp11b2 [direct assay: PMID 1686470]
   hydron + dioxygen + NADPH + 11-deoxycorticosterone + 11-deoxycorticosterone => water + corticosterone + NADP(+)
   occurs in: mitochondrion [PMID 2738055]
   part of: mineralocorticoid biosynthetic process (primary output aldosterone) [PMID 1686470, PMID 18039983]
   provides input for step 6 (Cyp11b2 steroid hydroxylase activity)

6. steroid hydroxylase activity, enabled by Cyp11b2 [direct assay: PMID 1686470]
   hydron + dioxygen + NADPH + corticosterone => water + 18-hydroxycorticosterone + NADP(+)
   occurs in: mitochondrion [PMID 2738055]
   part of: mineralocorticoid biosynthetic process (primary output aldosterone) [PMID 1686470, PMID 18039983]
   provides input for step 7 (Cyp11b2 steroid hydroxylase activity)

7. steroid hydroxylase activity, enabled by Cyp11b2 [direct assay: PMID 1686470]
   hydron + dioxygen + NADPH + 18-hydroxycorticosterone => water + NADP(+) + aldosterone [PMID 18039983]
   occurs in: mitochondrion [PMID 2738055]
   part of: mineralocorticoid biosynthetic process (primary output aldosterone) [PMID 1686470, PMID 18039983]
Other statements:
- mitochondrial matrix (part of mitochondrion)

Gene products: Cyp11a1, Cyp11b2, Cyp21a1, Hsd3b6

Model: Mineralocorticoid biosynthetic process (Mouse)